EC 3.5.4.24: sepiapterin deaminase

Class: Hydrolases (EC 3.-.-.-) > Acting on carbon-nitrogen bonds, other than peptide bonds (EC 3.5.-.-) > In cyclic amidines (EC 3.5.4.-)
Reaction catalysed:
- L-sepiapterin + H2O + H(+) = (S)-xanthopterin-B2 + NH4(+)
Rhea reactions: L-sepiapterin + H2O + H(+) = (S)-xanthopterin-B2 + NH4(+) (RHEA:14025)
Comments:
- Also acts on isosepiapterin, more slowly.
